MNXR203043: reaction in the MetaNetX namespace

Reaction: citrate [side 1] + (S)-lactate [side 2] = citrate [side 2] + (S)-lactate [side 1]
Mass and charge balanced. Transport between compartments.
Compounds:
- citrate (MNXM1107752; chebi:16947), C6H5O7, charge -3, SMILES O=C([O-])CC(O)(CC(=O)[O-])C(=O)[O-]
- (S)-lactate (MNXM1371363; chebi:16651), C3H5O3, charge -1, SMILES C[C@H](O)C(=O)[O-]

The same reaction in each source database:
- Rhea 79487: (S)-lactate(in) + citrate(out) = (S)-lactate(out) + citrate(in)
